Relations of Homo sapiens ZNF519 in Comparative Toxicogenomics Database, through Pathway Commons
Gene-to-gene relations here were derived automatically, often by joining two papers through a shared chemical. They need not mean that one gene acts on the other.

ZNF519 has its expression controlled by NOG [PMID 27188386].
ZNF519 is affected by N(alpha)-methyl-L-tryptophan [PMID 31054353]; aflatoxin B1 [PMID 27153756, 30157460]; benzo[a]pyrene [PMID 30157460, 32234424]; benzo[e]pyrene [PMID 30157460]; copper(II) sulfate [PMID 19549813]; dorsomorphin [PMID 27188386]; entinostat [PMID 26272509, 27188386]; ethyl methanesulfonate [PMID 23649840]; hydralazine [PMID 17183730]; methapyrilene [PMID 30157460]; methotrexate [PMID 24449571]; methylmercury chloride [PMID 28001369]; nickel atom [PMID 24768652]; panobinostat [PMID 26272509, 27188386]; paracetamol [PMID 22230336]; pentanal [PMID 26079696]; phenylmercury acetate [PMID 27188386]; succimer [PMID 26378955]; sunitinib [PMID 31533062]; valproic acid [PMID 17183730, 23179753, 24383497, 24935251, 28001369, 29154799].